One subsystem of Ecoli-GEM, a genome-scale metabolic model of Escherichia coli str. K-12 substr. MG1655: 9 reactions and 10 genes.

1. Aminoacetone:oxygen oxidoreductase(deaminating)(flavin-containing), EC 1.4.3.4, 1.4.3.21, 1.4.3.6
   Aminoacetone + H2O + O2 -> Hydrogen peroxide + Methylglyoxal + Ammonium  (cytosol)

2. Aldose reductase (methylglyoxal), EC 1.1.1.-
   H+ + Methylglyoxal + NADPH -> Acetol cytosol + NADP+  (cytosol)
   Genes: dkgA or dkgB or yeaE or gpr

3. Aldose reductase (methylglyoxal) (nadh)
   H+ + Methylglyoxal + NADH -> Acetol cytosol + NAD+  (cytosol)
   Genes: ydjG

4. Glyoxalase III, EC 4.2.1.130
   H2O + Methylglyoxal -> H+ + D-Lactate  (cytosol)
   Genes: hchA

5. D-Lactaldehyde:NAD+ 1-oxidoreductase, EC 1.1.1.79, 1.1.1.78
   H+ + Methylglyoxal + NADH -> D-Lactaldehyde + NAD+  (cytosol)
   Genes: gldA

6. L-Lactaldehyde:NADP+ 1-oxidoreductase, EC 1.1.1.283, 1.2.1.49
   H+ + Methylglyoxal + NADPH -> L-Lactaldehyde + NADP+  (cytosol)

7. Lactoylglutathione lyase, EC 4.4.1.5
   Reduced glutathione + Methylglyoxal -> (R)-S-Lactoylglutathione  (cytosol)
   Genes: gloA

8. Hydroxyacylglutathione hydrolase, EC 3.1.2.6
   H2O + (R)-S-Lactoylglutathione -> Reduced glutathione + H+ + D-Lactate  (cytosol)
   Genes: gloB

9. Methylglyoxal synthase, EC 4.2.3.3
   Dihydroxyacetone phosphate -> Methylglyoxal + Phosphate  (cytosol)
   Genes: mgsA

Genes: dkgA, dkgB, yeaE, gpr, ydjG, gloB, hchA, gldA, gloA, mgsA

Subsystem: Methylglyoxal Metabolism